Organism: Pseudomonas aeruginosa PAO1
Location: Cytoplasmic Membrane
General function: phosphorelay signal transduction system, signal transduction, phosphorylation
Specific function: transferase activity, transferring phosphorus-containing groups, protein histidine kinase activity, phosphorelay sensor kinase activity, signal transducer activity

Protein: probable two-component sensor (PA1438)